RPL15 (ribosomal protein L15)
Signalling relations curated in SPIKE. Organism: Homo sapiens.

Member of: Ribosomal proteins (family); 60S ribosomal complex (complex)
Interacts with: COPS6 (IP) [PMID 16169070]; MAP3K14 (Y2H) [PMID 17145710]; STAU1 (Y2H) [PMID 17145710]; PA2G4 (Y2H) [PMID 17145710]